Spondylometaphyseal dysplasia, Megarbane-Dagher-Melki type
KEGG disease H01830
Category: Congenital malformation

Spondylometaphyseal dysplasia, Megarbane-Dagher-Melki type (SMDMDM) is a rare, autosomal-recessive lethal skeletal dysplasia characterized pre and postnatal growth retardation, developmental delay, large anterior fontanel, prominent forehead, low-set ears, depressed nasal bridge, short nose, anteverted nares, increased nasal width, prominent abdomen, and short limbs. A homozygous mutation in MAGMAS (Mitochondria-associated granulocyte macrophage colony stimulating factor-signaling molecule), also referred to as PAM16, is identified from patients of this disease.

Genes:
  PAM16 (presequence translocase associated motor 16)

Parent group:
  Spondylometaphyseal dysplasia

Classification:
  Human diseases in ICD-11 classification > 20 Developmental anomalies > Multiple developmental anomalies or syndromes > LD24  Syndromes with skeletal anomalies as a major feature

Cross-references:
  ICD-11: LD24.4
  MeSH: C567644
  OMIM: 613320

References:
  Mehawej C et al. The impairment of MAGMAS function in human is responsible for a severe skeletal dysplasia. PLoS Genet 10:e1004311 (2014) doi:10.1371/journal.pgen.1004311
  Megarbane A et al. A second family with autosomal recessive spondylometaphyseal dysplasia and early death. Am J Med Genet A 164A:1010-4 (2014) doi:10.1002/ajmg.a.36372
  Megarbane A et al. Sib pair with previously unreported skeletal dysplasia. Am J Med Genet A 146A:2916-9 (2008) doi:10.1002/ajmg.a.32540
